Reactions and enzymes of one metabolic pathway
1. (3Z)-phycoerythrobilin + oxidized ferredoxin = 15,16-dihydrobiliverdin + reduced ferredoxin + 2 H+
   enzyme: phycoerythrobilin:ferredoxin oxidoreductase (EC 1.3.7.3)
   note: natural substrates, generic, protein
   ids: KEGG R05819; MetaCyc 1.3.7.3-RXN; BRENDA BR40343
2. (3Z)-phycoerythrobilin = (3E)-phycoerythrobilin
   enzyme:  (EC 5.2.1)
   note: natural substrates
   ids: MetaCyc RXN-15985
3. 15,16-dihydrobiliverdin + oxidized ferredoxin = biliverdin IXalpha + reduced ferredoxin + 2 H+
   enzyme: 15,16-dihydrobiliverdin:ferredoxin oxidoreductase (EC 1.3.7.2); phycoerythrobilin synthase (EC 1.3.7.6)
   note: natural substrates, generic, protein
   ids: KEGG R05818; MetaCyc 1.3.7.2-RXN; BRENDA BR40359
4. protoheme + 6 reduced ferredoxin [iron-sulfur] cluster + 3 O2 + 6 H+ = biliverdin + Fe2+ + CO + 6 oxidized ferredoxin [iron-sulfur] cluster + 3 H2O
   enzyme: heme oxygenase (biliverdin-producing, ferredoxin) (EC 1.14.15.20)
   note: natural substrates, generic, protein
   ids: MetaCyc RXN-17523; BRENDA BR51703
5. [C-phycocyanin alpha-subunit]-Cys84-phycourobilin = apo-[C-phycocyanin alpha-subunit] + (3E)-phycoerythrobilin
   enzyme: R-phycocyanin alpha-cysteine-84 phycourobilin lyase/isomerase (EC 4.4.1.33)
   note: natural substrates
   ids: MetaCyc RXN-15990
Gene names in square brackets are Swiss-Prot proteins with that EC number.

Pathway: phycourobilin biosynthesis (MetaCyc pathway; reactions matched in BKMS-react)